# UDP-alpha-D-glucose:2-acylphloroglucinol 1-O-beta-glucosyltransferase
KEGG reaction R12160

[Equation]
UDP-glucose + 2-Acylphloroglucinol <=> UDP + 2-Acylphloroglucinol 1-O-beta-D-glucoside

[Compounds]
  UDP (C00015, C9H14N2O12P2)
  UDP-glucose (C00029, C15H24N2O17P2)
  2-Acylphloroglucinol (C21498, C7H5O4R)
  2-Acylphloroglucinol 1-O-beta-D-glucoside (C21970)

[Substrate-product pairs]
  UDP / UDP-glucose (RC00005)
  2-Acylphloroglucinol / 2-Acylphloroglucinol 1-O-beta-D-glucoside (RC00171)

[Enzymes]
  acylphloroglucinol glucosyltransferase (EC 2.4.1.358)

[Orthologs]
  acylphloroglucinol glucosyltransferase (UGT71K3, K22950)

[Cross-references]
  RHEA: 56075
